Escherichia coli meningitis
KEGG disease H01313
Also called: Neonatal meningitis-associated Escherichia coli (NMEC) infection
Category: Bacterial infectious disease

Escherichia coli meningitis is a bacterial meningitis caused by Escherichia coli, and is common in the newborn within the first month of life (neonatal meningitis). Neonatal meningitis-associated Escherichia coli (NMEC) strains possessing the K1 capsular polysaccharide is a major cause of neonatal meningitis.

Pathogens:
Escherichia coli (NMEC)

Classification:
Human diseases in ICD-11 classification > 01 Certain infectious or parasitic diseases > Non-viral or unspecified infections of the central nervous system > 1D01  Infectious meningitis, not elsewhere classified
Genome-based classification of infectious diseases > Bacterial infections > Infections caused by enterobacteria

Cross-references:
ICD-11: 1D01.0Y
MeSH: D020814

References:
Lu S et al. Complete genome sequence of the neonatal-meningitis-associated Escherichia coli strain CE10. J Bacteriol 193:7005 (2011) doi:10.1128/JB.06284-11
